TRNA-queuosine biosynthesis in Nitrobacter winogradskyi (strain ATCC 25391 / DSM 10237 / CIP 104748 / NCIMB 11846 / Nb-255)

Class: tRNA modification

Member: S-adenosylmethionine:tRNA ribosyltransferase-isomerase, gene queA (Nwi_1796), UniProt Q3SRN4, EC 2.4.99.17
  7-aminomethyl-7-carbaguanosine(34) in tRNA + S-adenosyl-L-methionine = epoxyqueuosine(34) in tRNA + adenine + L-methionine + 2 H(+) [RHEA:32155]
  Location: Cytoplasm
  Evidence for the pathway: by sequence model
Member: NADPH-dependent 7-cyano-7-deazaguanine reductase, gene queF (Nwi_1828), UniProt Q3SRK3, EC 1.7.1.13
  7-aminomethyl-7-carbaguanine + 2 NADP(+) = 7-cyano-7-carbaguanine + 2 NADPH + 3 H(+) [RHEA:13409]
  Location: Cytoplasm
  Evidence for the pathway: by sequence model
